EC 1.1.1.1: alcohol dehydrogenase (BRENDA) (part 5 of 39)

Substrates and products (continued):
- (S)-2-butanol + NAD+ <=> butanone + NADH + H+; Equus caballus, Homo sapiens [Adolph 1991, Kedishvili 1995]
- (S)-2-butanol + NAD+ => 2-butanone + NADH + H+ (275% of the activity with 2-propanol); Leifsonia sp. [Inoue 2005]
- (S)-2-heptanol + NAD+ <=> 2-heptanone + NADH + H+ (331% of the activity with 2-propanol); Leifsonia sp. [Inoue 2005]
- (S)-2-hexanol + NAD+ <=> 2-hexanone + NADH + H+ (38% of the activity with 2-propanol); Leifsonia sp. [Inoue 2005]
- (S)-2-methylbutan-1-ol + NAD+ -> (S)-2-methyl-butanal + NADH + H+; Scaptodrosophila lebanonensis, Saccharomyces cerevisiae, Saccharomyces pastorianus [Winberg 1986, Pal 2009]
- (S)-2-octanol + NAD+ -> 2-octanone + NADH + H+; Equus caballus [Adolph 1991]
- (S)-2-octanol + NAD+ <=> 2-octanone + NADH + H+ (81% of the activity with 2-propanol); Leifsonia sp. [Inoue 2005]
- (S)-2-pentanol + NAD+ -> 2-pentanone + NADH + H+; Equus caballus [Adolph 1991]
- (S)-2-pentanol + NAD+ -> ? (11% of activity compared to (S)-1-indanol); Sulfolobus acidocaldarius [Pennacchio 2010a]
- (S)-2-pentanol + NAD+ <=> 2-pentanone + NADH + H+; Saccharolobus solfataricus [Pennacchio 2009]
- (S)-2-pentanol + NAD+ <=> 2-pentanone + NADH + H+ (25% of the activity with 2-propanol); Leifsonia sp. [Inoue 2005]
- (S)-2-phenylpropanol + NAD+ -> (S)-2-phenylpropanal + NADH + H+ (156% of the activity with 2-phenylethanol); Brevibacterium sp. [Hirano 2005]
- (S)-4-phenyl-2-butanol + NAD+ <=> 4-phenylbutan-2-one + NADH + H+; Rhodococcus ruber [Enugala 2020]
- (S)-4-phenylbutan-2-ol + NAD+ <=> benzylacetone + NADH + H+ (product: 3% activity compared to cyclohexanone); Thermus sp. [Hoellrigl 2008]
- (S)-alpha-tetralol + NAD+ -> ? (12% of activity compared to (S)-1-indanol); Sulfolobus acidocaldarius [Pennacchio 2010a]
- (S)-alpha-tetralol + NAD+ <=> alpha-tetralone + NADH + H+; Sulfolobus acidocaldarius, Sulfolobus acidocaldarius DSM 639 [Pennacchio 2010a]
- (S)-alpha-tetralol + NAD+ <=> alpha-tetralone + NADH + H+ (2700% of the activity with (S)-1-phenylethanol); Thermus thermophilus [Pennacchio 2008]
- (S)-heptan-2-ol + NAD+ <=> 2-heptanone + NADH + H+; Thermus sp. [Hoellrigl 2008]
- (S)-pentan-2-ol + NAD+ <=> 2-pentanone + NADH + H+; Thermus sp. [Hoellrigl 2008]
- (S)-perillylalcohol + NAD+ -> (S)-perillaldehyde + NADH + H+ (52% activity compared to cyclohexanol); Thermus sp. [Hoellrigl 2008]
- (Z)-hex-2-en-1-ol + NAD+ -> (Z)-hex-2-en-1-one + NADH (9.7% of the activity with ethanol); Camellia sinensis [Hatanaka 1972]
- 1,1-dichloroacetone + NADH + H+ -> 1,1-dichloropropan-2-ol + NAD+ (1078% of the activity with phenyl trifluoromethyl ketone); Leifsonia sp. [Inoue 2005]
- 1,2-butanediol + NAD+ -> ? (35% of the activity with (S)-N-benzyl-3-pyrrolidinol); Magnusiomyces capitatus [Yamada-Onodera 2007]
- 1,2-butanediol + NAD+ -> ? (low activity); Ogataea angusta, Ogataea angusta DL-1 [Suwannarangsee 2012]
- 1,2-butanediol + NAD+ -> ? + NADH + H+; Pyrobaculum calidifontis [Ashraf 2017a]
- 1,2-butanediol + NAD+ -> ? + NADH + H+ (5% activity compared to 1-propanol); Bacillus subtilis [Ashraf 2017b]
- 1,2-hexanediol + NAD+ -> ? (20% of the activity with (S)-N-benzyl-3-pyrrolidinol); Magnusiomyces capitatus [Yamada-Onodera 2007]
- 1,2-pentanediol + NAD+ -> ? (12% of the activity with (S)-N-benzyl-3-pyrrolidinol); Magnusiomyces capitatus [Yamada-Onodera 2007]
- 1,2-propanediol + NAD+ -> ?; Oenococcus oeni, Oenococcus oeni DSM 20252 [Elleuche 2013]
- 1,2-propanediol + NAD+ -> hydroxyacetone + NADH; Fragaria x ananassa [Koutsompogeras 2006]
- 1,2-propanediol + NAD+ -> hydroxyacetone + NADH + H+; Methylorubrum extorquens [Koutsompogeras 2006]
- 1,3-butanediol + NAD+ -> ? (39% of the activity with (S)-N-benzyl-3-pyrrolidinol); Magnusiomyces capitatus [Yamada-Onodera 2007]
- 1,3-propanediol + 2 NAD+ + H2O <=> propanedial + 2 NADH + 2 H+; Geobacillus thermodenitrificans [Liu 2009]
- 1,3-propanediol + NAD+ -> ?; Oenococcus oeni, Oenococcus oeni DSM 20252 [Elleuche 2013]
- 1,3-propanediol + NAD+ -> ? + NADH (7% of the activity with ethanol); Megalodesulfovibrio gigas [Hensgens 1993]
- 1,3-propanediol + NAD+ -> ? + NADH + H+; Geobacillus stearothermophilus, Geobacillus stearothermophilus DSM 2334 [Guo 2019]
- 1,4-butanediol + NAD+ -> ? + NADH + H+ (best substrate in oxidation reaction); Pyrobaculum calidifontis [Ashraf 2017a]
- 1,5-pentanediol + NAD+ -> ? + NADH + H+ (18% of the activity with butan-1-ol); Mycobacterium sp. [Takeda 2014]
- 1-(3-bromophenyl)ethanol + NAD+ -> 1-(3-bromophenyl)ethanone + NADH + H+ (315% of the activity with 1-phenylethanol); Thermococcus kodakarensis [Wu 2013]
- 1-(3-chlorophenyl)ethanol + NAD+ -> 1-(3-chlorophenyl)ethanone + NADH + H+ (205% of the activity with 1-phenylethanol); Thermococcus kodakarensis [Wu 2013]
- 1-(4'-chlorophenyl)ethanol + NAD+ -> 1-(4'-chlorophenyl)ethanone + NADH + H+ (26% of the activity with (S)-(-)-1-phenylethanol); Thermus thermophilus [Pennacchio 2008]
- 1-(4'-fluorophenyl)ethanol + NAD+ <=> 1-(4'-fluorophenyl)ethanone + NADH + H+ (45% of the activity with (S)-1-phenylethanol); Thermus thermophilus [Pennacchio 2008]
- 1-(4-bromophenyl)ethanol + NAD+ -> 1-(4-bromophenyl)ethanone + NADH + H+ (167% of the activity with 1-phenylethanol); Thermococcus kodakarensis [Wu 2013]
- 1-(4-chlorophenyl)ethanol + NAD+ -> 1-(4-chlorophenyl)ethanone + NADH + H+ (151% of the activity with 1-phenylethanol); Thermococcus kodakarensis [Wu 2013]
- 1-(4-fluorophenyl)ethanol + NAD+ -> 1-(4-fluorophenyl)ethanone + NADH + H+ (119% of the activity with 1-phenylethanol); Thermococcus kodakarensis [Wu 2013]
- 1-(4-fluorophenyl)ethanol + NAD+ -> 1-(4-fluorophenyl)ethanone + NADH + H+ (45% of the activity with (S)-(-)-1-phenylethanol); Thermus thermophilus [Pennacchio 2008]
- 1-(4-methylphenyl)ethanol + NAD+ -> 1-(4-methylphenyl)ethanone + NADH + H+ (189% of the activity with 1-phenylethanol); Thermococcus kodakarensis [Wu 2013]
- 1-(p-tolyl)-ethanol + NAD+ -> 1-(4-methylphenyl)ethanone + NADH + H+ (19% activity compared to cyclohexanol; product: 26% activity compared to cyclohexanone); Thermus sp. [Hoellrigl 2008]
- 1-butanal + NADH + H+ <=> 1-butanol + NAD+; [Candida] maris [Kawano 2011]
- 1-butanol + NAD+ -> butanal + NADH; Fragaria x ananassa [Koutsompogeras 2006]
- 1-butanol + NAD+ -> butanal + NADH (111% of the activity with 2-phenylethanol); Brevibacterium sp., Brevibacterium sp. KU 1309 [Hirano 2005]
- 1-butanol + NAD+ -> butanal + NADH + H+; Methylorubrum extorquens, Parageobacillus thermoglucosidasius, Parageobacillus thermoglucosidasius M10EXG, Aeropyrum pernix, Aeropyrum pernix ATCC 700893 / DSM 11879 / JCM 9820 / NBRC 100138 / K1, Pyrobaculum calidifontis, Pyrobaculum calidifontis JCM 11548 [Koutsompogeras 2006, Jeon 2008, Hirakawa 2004, Ashraf 2017a]
- 1-butanol + NAD+ -> butanal + NADH + H+ (15.7% of the activity with ethanol); Natronomonas pharaonis [Cao 2008]
- 1-butanol + NAD+ -> butanal + NADH + H+ (30% activity compared to benzyl alcohol); Pseudomonas putida, Pseudomonas putida S-5 [Tasaki 2006]
- 1-butanol + NAD+ -> butanal + NADH + H+ (34% activity compared to 1-propanol); Bacillus subtilis, Bacillus subtilis R5 [Ashraf 2017b]
- 1-butanol + NAD+ -> butanal + NADH + H+ (67.7% activity compared to ethanol); Thermoplasma acidophilum [Marino-Marmolejo 2009]
- 1-butanol + NAD+ -> butanal + NADH + H+ (about 80% of activity with ethanol, ADH1); Neurospora crassa, Neurospora crassa DSM 1257 [Park 2007]
- 1-butanol + NAD+ -> butyraldehyde + NADH + H+; Geobacillus stearothermophilus, Geobacillus stearothermophilus DSM 2334 [Guo 2019]
- 1-butanol + NAD+ <=> butanal + NADH + H+; Flavobacterium frigidimaris, Flavobacterium frigidimaris KUC-1, Saccharolobus solfataricus, Ogataea angusta, Ogataea angusta DL-1, Oenococcus oeni, Oenococcus oeni DSM 20252 [Kazuoka 2007, Pennacchio 2009, Suwannarangsee 2012, Elleuche 2013]
- 1-butanol + NAD+ <=> butanal + NADH + H+ (142% activity compared to cyclohexanol); Thermus sp., Thermus sp. ATN1 [Hoellrigl 2008]
- 1-chloro-5-acetylfuro[2,3-c]pyridine + NADH + H+ <=> 1-chloro-5-(1-hydroxyethyl)furo[2,3-c]pyridine + NAD+; [Candida] maris [Kawano 2011]
- 1-decalone + NADH + H+ -> decahydronaphthalen-1-ol + NAD+ (85% of the activity compared to 1-phenyl-1,2-propanedione); Sulfolobus acidocaldarius [Pennacchio 2013a]
- 1-decanol + NAD+ -> decanal + NADH + H+ (13% activity compared to benzyl alcohol); Pseudomonas putida, Pseudomonas putida S-5 [Tasaki 2006]
- 1-decanol + NAD+ <=> decanal + NADH + H+; Flavobacterium frigidimaris, Flavobacterium frigidimaris KUC-1 [Kazuoka 2007]
- 1-dodecanol + NAD+ -> dodecanal + NADH (68% of the activity with 2-phenylethanol); Brevibacterium sp., Brevibacterium sp. KU 1309 [Hirano 2005]
- 1-heptanol + NAD+ -> heptanal + NADH + H+; Parageobacillus thermoglucosidasius, Parageobacillus thermoglucosidasius M10EXG [Jeon 2008]
- 1-heptanol + NAD+ -> heptanal + NADH + H+ (25% activity compared to benzyl alcohol); Pseudomonas putida, Pseudomonas putida S-5 [Tasaki 2006]
- 1-heptanol + NAD+ <=> 1-heptanal + NADH + H+; Saccharolobus solfataricus [Pennacchio 2009]
- 1-heptanol + NAD+ <=> heptanal + NADH + H+; Flavobacterium frigidimaris, Flavobacterium frigidimaris KUC-1 [Kazuoka 2007]
- 1-heptanol + NAD+ <=> heptanal + NADH + H+ (56% of the activity with 2-propanol, in the reverse reaction 755% of the activity with phenyl trifluoromethyl ketone); Leifsonia sp. [Inoue 2005]
- 1-heptanol + NAD+ <=> heptanal + NADH + H+ (80% activity compared to cyclohexanol); Thermus sp., Thermus sp. ATN1 [Hoellrigl 2008]
- 1-hexanal + NADH + H+ <=> 1-hexanol + NAD+; [Candida] maris [Kawano 2011]
- 1-hexanol + NAD+ -> 1-hexanal + NADH + H+; Aeropyrum pernix [Hirakawa 2004]
- 1-hexanol + NAD+ -> ? (15% of the activity with (S)-N-benzyl-3-pyrrolidinol); Magnusiomyces capitatus [Yamada-Onodera 2007]
- 1-hexanol + NAD+ -> hexanal + NADH + H+; Parageobacillus thermoglucosidasius, Parageobacillus thermoglucosidasius M10EXG, Sulfurisphaera tokodaii, Pyrobaculum calidifontis, Pyrobaculum calidifontis JCM 11548 [Jeon 2008, Yanai 2009, Ashraf 2017a]
- 1-hexanol + NAD+ -> hexanal + NADH + H+ (15.3% activity compared to ethanol); Thermoplasma acidophilum [Marino-Marmolejo 2009]
- 1-hexanol + NAD+ -> hexanal + NADH + H+ (61% activity compared to benzyl alcohol); Pseudomonas putida, Pseudomonas putida S-5 [Tasaki 2006]
- 1-hexanol + NAD+ -> hexanal + NADH + H+ (7% activity compared to 1-propanol); Bacillus subtilis, Bacillus subtilis R5 [Ashraf 2017b]
- 1-hexanol + NAD+ -> hexanal + NADH + H+ (about 90% of activity with ethanol, ADH1); Neurospora crassa, Neurospora crassa DSM 1257 [Park 2007]
- 1-hexanol + NAD+ <=> 1-hexanal + NADH + H+; Saccharolobus solfataricus [Pennacchio 2009]
- 1-hexanol + NAD+ <=> hexanal + NADH + H+; Flavobacterium frigidimaris [Kazuoka 2007]
- 1-hexanol + NAD+ <=> hexanal + NADH + H+ (109% activity compared to cyclohexanol); Thermus sp. [Hoellrigl 2008]
- 1-hexanol + NAD+ <=> hexanal + NADH + H+ (44% of the activity with 2-propanol, in the reverse reaction 1029% of the activity with phenyl trifluoromethyl ketone); Leifsonia sp. [Inoue 2005]
- 1-hydroxy-2-butanone + NADH + H+ -> butane-1,2-diol + NAD+ (59% of the activity with N-benzyl-3-pyrrolidinone); Magnusiomyces capitatus [Yamada-Onodera 2007]
- 1-hydroxymethyl-6-methylpyrene + NAD+ <=> 1-formyl-6-methylpyrene + NADH + H+; Homo sapiens [Kollock 2008]
- 1-hydroxymethyl-8-methylpyrene + NAD+ <=> 1-formyl-8-methylpyrene + NADH + H+; Homo sapiens [Kollock 2008]
- 1-hydroxymethylpyrene + NAD+ <=> 1-formylpyrene + NADH + H+; Homo sapiens [Kollock 2008]
- 1-indanol + NAD+ -> 1-indanone + NADH + H+; Thermus thermophilus [Pennacchio 2008]
- 1-indanol + NAD+ -> 1-indanone + NADH + H+ (26% of the activity compared to isoborneol); Sulfolobus acidocaldarius, Sulfolobus acidocaldarius DSM 639 [Pennacchio 2013a]
- 1-indanol + NAD+ <=> 1-indanone + NADH + H+ (product: 1% activity compared to cyclohexanone); Thermus sp. [Hoellrigl 2008]
- 1-indanone + NADH + H+ <=> (S)-1-indanol + NAD+ (product: 6 h, 50°C, 6% conversion, 25% enantiomeric excess); Sulfolobus acidocaldarius, Sulfolobus acidocaldarius DSM 639 [Pennacchio 2010a]
- 1-indanone + NADH + H+ <=> 1-indanol + NAD+; Thermus thermophilus [Pennacchio 2008]
- 1-nonanol + NAD+ -> nonanal + NADH + H+ (12% activity compared to benzyl alcohol); Pseudomonas putida [Tasaki 2006]
- 1-nonanol + NAD+ <=> nonanal + NADH + H+; Flavobacterium frigidimaris [Kazuoka 2007]
- 1-octanol + NAD+ -> 1-octanal + NADH + H+ (6% of activity with N-benzyl-3-pyrrolidinol); Devosia riboflavina [Kizaki 2008]
- 1-octanol + NAD+ -> octanal + NADH (101% of the activity with 2-phenylethanol); Brevibacterium sp., Brevibacterium sp. KU 1309 [Hirano 2005]
- 1-octanol + NAD+ -> octanal + NADH + H+; Parageobacillus thermoglucosidasius, Parageobacillus thermoglucosidasius M10EXG, Pyrobaculum calidifontis, Pyrobaculum calidifontis JCM 11548 [Jeon 2008, Ashraf 2017a]
- 1-octanol + NAD+ -> octanal + NADH + H+ (11% activity compared to benzyl alcohol); Pseudomonas putida [Tasaki 2006]
- 1-octanol + NAD+ -> octanal + NADH + H+ (about 85% of activity with ethanol, ADH1); Neurospora crassa [Park 2007]
- 1-octanol + NAD+ <=> octanal + NADH + H+; Flavobacterium frigidimaris, Ogataea angusta [Kazuoka 2007, Suwannarangsee 2012]
- 1-octanol + NAD+ <=> octanal + NADH + H+ (33% of the activity with 2-propanol, in the reverse reaction 435% of the activity with phenyl trifluoromethyl ketone); Leifsonia sp. [Inoue 2005]
- 1-octanol + NAD+ <=> octanal + NADH + H+ (57% activity compared to cyclohexanol); Thermus sp. [Hoellrigl 2008]
- 1-octanol + NAD+ <=> octanal + NADH + H+ (substrate for isozyme ADH3); Homo sapiens [Kollock 2008]
- 1-pentanol + NAD+ -> 1-pentanal + NADH + H+; Aeropyrum pernix [Hirakawa 2004]
- 1-pentanol + NAD+ -> pentanal + NADH + H+; Parageobacillus thermoglucosidasius, Pyrobaculum calidifontis [Jeon 2008, Ashraf 2017a]
- 1-pentanol + NAD+ -> pentanal + NADH + H+ (152% activity compared to benzyl alcohol); Pseudomonas putida [Tasaki 2006]
- 1-pentanol + NAD+ -> pentanal + NADH + H+ (19.1% activity compared to ethanol); Thermoplasma acidophilum [Marino-Marmolejo 2009]
- 1-pentanol + NAD+ -> pentanal + NADH + H+ (8% of the activity with (S)-N-benzyl-3-pyrrolidinol); Magnusiomyces capitatus [Yamada-Onodera 2007]
- 1-pentanol + NAD+ -> pentanal + NADH + H+ (about 85% of activity with ethanol, ADH1); Neurospora crassa [Park 2007]
- 1-pentanol + NAD+ <=> 1-pentanal + NADH + H+; Saccharolobus solfataricus [Pennacchio 2009]
- 1-pentanol + NAD+ <=> pentanal + NADH + H+; Flavobacterium frigidimaris, Ogataea angusta [Kazuoka 2007, Suwannarangsee 2012]
- 1-pentanol + NAD+ <=> pentanal + NADH + H+ (121% activity compared to cyclohexanol); Thermus sp. [Hoellrigl 2008]
- 1-phenyl-1,2-ethanediol + NAD+ <=> 1-phenyl-2-propanone + NADH + H+ (1% activity compared to cyclohexanol); Thermus sp. [Hoellrigl 2008]
- 1-phenyl-1,2-propandione + NADH + H+ <=> 1-phenyl-2-hydroxy-1-propanone + NAD+ (146% of the activity with 2,2,2-trifluoroacetophenone); Thermus thermophilus [Pennacchio 2008]
- 1-phenyl-1,2-propanedione + NADH + H+ -> ? (1-phenyl-1,2-propanedione and ethyl 3-methyl-2-oxobutyrate are the best substrate in the reduction reaction); Sulfolobus acidocaldarius, Sulfolobus acidocaldarius DSM 639 [Pennacchio 2013a]
- 1-phenyl-1,2-propanedione + NADH + H+ -> ? (activity is 1.46fold higher than with 2,2,2-trifluoroacetophenone); Thermus thermophilus [Pennacchio 2008]
- 1-phenyl-1,2-propanedione + NADH -> ? (about 25% of the activity compared to isatin); Sulfolobus acidocaldarius [Pennacchio 2010a]
- 1-phenyl-1-propanol + NAD+ -> 1-phenyl-1-propanone + NADH + H+ (59% of the activity with (S)-(-)-1-phenylethanol); Thermus thermophilus [Pennacchio 2008]
- 1-phenyl-1-propanol + NAD+ -> ? (31% of the activity with (S)-N-benzyl-3-pyrrolidinol); Magnusiomyces capitatus [Yamada-Onodera 2007]
- 1-phenyl-1-propanol + NAD+ <=> 1-phenylpropan-1-one + NADH + H+ (59% of the activity with (S)-1-phenylethanol); Thermus thermophilus [Pennacchio 2008]
- 1-phenyl-2-butanone + NADH + H+ -> 1-phenylbutan-2-ol + NAD+ (1.5fold higher activity compared to activity with N-benzyl-3-pyrrolidinone); Devosia riboflavina, Devosia riboflavina KNK10702 [Kizaki 2008]
- 1-phenyl-2-butanone + NADH + H+ -> 1-phenylbutan-2-ol + NAD+ (12% of the activity with phenyl trifluoromethyl ketone); Leifsonia sp. [Inoue 2005]
- 1-phenyl-2-propanol + NAD+ -> 1-phenyl-2-propanone + NADH + H+ (16% of the activity with (S)-(-)-1-phenylethanol); Thermus thermophilus [Pennacchio 2008]
- 1-phenyl-2-propanol + NAD+ -> 1-phenyl-2-propanone + NADH + H+ (39% of the activity with 1-phenylethanol); Thermococcus kodakarensis [Wu 2013]
- 1-phenyl-2-propanol + NAD+ <=> 1-phenyl-2-propanone + NADH + H+ (3% activity compared to cyclohexanol); Thermus sp. [Hoellrigl 2008]
- 1-phenyl-2-propanone + NADH + H+ -> (S)-1-phenyl-2-propanol + NAD+; Rhodococcus erythropolis [Kragl 1996]
- 1-phenyl-3-butanone + NADH + H+ -> 1-phenylbutan-3-ol + NAD+ (353% of the activity with phenyl trifluoromethyl ketone); Leifsonia sp. [Inoue 2005]
- 1-phenylethanol + NAD+ -> 1-phenylethanone + NADH; Picrophilus torridus [Hess 2008]
- 1-phenylethanol + NAD+ -> 1-phenylethanone + NADH (46% of the activity with 2-phenylethanol); Brevibacterium sp. [Hirano 2005]
- 1-phenylethanol + NAD+ -> 1-phenylethanone + NADH + H+; Thermococcus kodakarensis [Wu 2013]
- 1-phenylethanol + NAD+ -> acetophenone + NADH + H+ (product: 1% activity compared to cyclohexanone); Thermus sp. [Hoellrigl 2008]
- 1-phenylethanol + NAD+ <=> 1-phenylethanone + NADH + H+ (3% activity compared to cyclohexanol); Thermus sp. [Hoellrigl 2008]
- 1-phenylethanol + NADP+ -> 1-phenylethanone + NADPH + H+; Thermococcus kodakarensis [Wu 2013]
- 1-propanol + NAD+ -> propanal + NADH; Fragaria x ananassa [Koutsompogeras 2006]
- 1-propanol + NAD+ -> propanal + NADH + H+; Methylorubrum extorquens, Saccharolobus solfataricus, Saccharolobus solfataricus DSM 1617, Aeropyrum pernix, Aeropyrum pernix ATCC 700893 / DSM 11879 / JCM 9820 / NBRC 100138 / K1 [Koutsompogeras 2006, Raia 1996, Giordano 1999, Raia 2001, Hirakawa 2004]
- 1-propanol + NAD+ -> propanal + NADH + H+ (about 75% of activity with ethanol, ADH1); Neurospora crassa [Park 2007]
- 1-propanol + NAD+ -> propanal + NADH + H+ (the enzyme shows a preference for short-chain alcohols ethanol and 1-propanol); Haloferax volcanii, Haloferax volcanii DSM 3757 [Timpson 2012]
- 1-propanol + NAD+ -> propionaldehyde + NADH + H+; Geobacillus stearothermophilus [Guo 2019]
- 1-propanol + NAD+ <=> propanal + NADH + H+; Flavobacterium frigidimaris, Saccharolobus solfataricus [Kazuoka 2007, Pennacchio 2009]
- 1-propanol + NAD+ <=> propanal + NADH + H+ (153% activity compared to cyclohexanol); Thermus sp. [Hoellrigl 2008]
- 1-propanol + NAD+ <=> propanaldehyde + NADH + H+; Ogataea angusta, Oenococcus oeni [Suwannarangsee 2012, Elleuche 2013]
- 11-cis-retinal + NADH + H+ -> 11-cis-retinol + NAD+; Equus caballus [Dahl 1983]
- 11-cis-retinol + NAD+ -> 11-cis-retinal + NADH; Equus caballus, Mus musculus, Homo sapiens [Pocker 1996, Martras 2004b]
- 12-hydroxydodecanoate + NAD+ -> 12-oxododecanoic acid + NADH; Homo sapiens, Rattus norvegicus, Coturnix coturnix, Mesocricetus auratus [Dafeldecker 1986, Ditlow 1984, Wagner 1984, Julia 1987, Kedishvili 1995, Nussrallah 1989, Keung 1996, Yin 1990]
- 12-hydroxydodecanoate + NAD+ -> 12-oxododecanoic acid + NADH (oxidized at pH 10, not oxidized at pH 7.5); Mesocricetus auratus [Keung 1988]
- 12-hydroxylauric acid methyl ester + NAD+ -> 12-oxolauric acid methyl ester + NADH + H+ (product: product is a key intermediate for biobased polyamide 12 production); Geobacillus stearothermophilus [Kirmair 2015]
- 12-oxolauric acid methyl ester + NADH + H+ -> 12-hydroxylauric acid methyl ester + NAD+; Geobacillus stearothermophilus [Kirmair 2015]
- 13-cis-retinal + NADH + H+ -> 13-cis-retinol + NAD+; Equus caballus [Dahl 1983]
- 13-cis-retinol + NAD+ -> 13-cis-retinal + NADH; Equus caballus [Pocker 1996]
- 13-cis-retinol + NAD+ -> 13-cis-retinal + NADH (no activity with isozyme ADH1); Mus musculus, Homo sapiens [Martras 2004b]
- 16-hydroxyhexadecanoate + NAD+ -> 16-oxohexadecanoic acid + NADH; Homo sapiens [Wagner 1983, Ditlow 1984]
- 17beta-hydroxyetiocholan-3-one + NAD+ -> ethiocholan-3,17-dione + NADH; Homo sapiens [Wagner 1984]
- 2',3',4',5',6'-pentafluoroacetophenone + NADH + H+ -> 1-(2,3,4,5,6-pentafluorophenyl)ethanol + NAD+ (45% of the activity compared to 1-phenyl-1,2-propanedione); Sulfolobus acidocaldarius [Pennacchio 2013a]
- 2,2'-dichlorobenzil + NADH + H+ -> 1,2-bis(2-chlorophenyl)-2-hydroxyethanone + NAD+; Sulfolobus acidocaldarius [Pennacchio 2013a]
- 2,2,2-trichloroethanol + NAD+ -> trichloroacetaldehyde + NADH + H+; Thermomicrobium roseum [Yoon 2002]
- 2,2,2-trifluoro-1-phenylethanone + propan-2-ol -> (1R)-2,2,2-trifluoro-1-phenylethanol + acetone (in presence of propan-2-ol at 10% v/v, reduction of fluorinated ketones is catalyzed without addition of NADH; product: 99% conversion, 99% enantiomeric excess); Rhodococcus ruber [Borzecka 2013]
- 2,2,2-trifluoroacetophenone + NADH + H+ -> (R)-alpha-(trifluoromethyl)benzyl alcohol + NAD+ (93% enantiomeric excess); Thermus thermophilus [Pennacchio 2008]
- 2,2,2-trifluoroacetophenone + NADH + H+ -> 2,2,2-trifluoro-1-phenylethanol + NAD+ (35% of the activity compared to 1-phenyl-1,2-propanedione); Sulfolobus acidocaldarius [Pennacchio 2013a]
- 2,2,2-trifluoroacetophenone + NADH + H+ <=> (R)-alpha-(trifluoromethyl)benzyl alcohol + NAD+ (product: 93% enantiomeric excess); Thermus thermophilus [Pennacchio 2008]
- 2,2,2-trifluoroacetophenone + NADH + H+ <=> 2,2,2-trifluoro-1-phenylethanol + NAD+; Thermus thermophilus [Pennacchio 2008]
- 2,2,2-trifluoroacetophenone + NADH -> 2,2,2-trifluoro-1-phenylethanol + NAD+ (about 35% of the activity compared to isatin); Sulfolobus acidocaldarius [Pennacchio 2010a]
- 2,2,2-trifluoroacetophenone + NADPH + H+ <=> (R)-2,2,2-trifluoro-1-phenylethanol + NADP+ (180% of the activity with acetoin); Thermococcus kodakarensis [Wu 2013]
- 2,2,2-trifluoroethanol + NAD+ -> 2,2,2-trifluoroethanone + NADH + H+; Equus caballus [Plapp 2021]
- 2,2-dichloroacetophenone + NADH + H+ -> 2,2-dichloro-1-phenylethanol + NAD+ (30% of the activity compared to 1-phenyl-1,2-propanedione); Sulfolobus acidocaldarius [Pennacchio 2013a]
- 2,2-dichloroacetophenone + NADH + H+ -> 2,2-dichloro-1-phenylethanol + NAD+ (32% of the activity with 2,2,2-trifluoroacetophenone); Thermus thermophilus [Pennacchio 2008]
- 2,2-difluoro-1-phenylethanone + propan-2-ol -> (1R)-2,2-difluoro-1-phenylethanol + acetone (in presence of propan-2-ol at 10% v/v, reduction of fluorinated ketones is catalyzed without addition of NADH; product: 99% conversion, 94% enantiomeric excess); Rhodococcus ruber [Borzecka 2013]
- 2,3'-dichloroacetophenone + NADH + H+ -> 2-chloro-1-(3-chlorophenyl)ethanol + NAD+ (67% of the activity with phenyl trifluoromethyl ketone); Leifsonia sp. [Inoue 2005]
- 2,3'-dichloroacetophenone + NADH + H+ <=> 2-chloro-1-(3-chlorophenyl)ethanol + NAD+; [Candida] maris, [Candida] maris IFO10003 [Kawano 2011]
- 2,3,4,5,6-pentafluorobenzyl alcohol + NAD+ -> 2,3,4,5,6-pentafluorobenzaldehyde + NADH + H+; Equus caballus [Plapp 2021]
- 2,3-butanediol + H2O -> ?; Picrophilus torridus [Hess 2008]
- 2,3-butanediol + NAD+ -> ? (83% of the activity with (S)-N-benzyl-3-pyrrolidinol); Magnusiomyces capitatus [Yamada-Onodera 2007]
- 2,3-butanediol + NAD+ -> acetoin + NADH + H+; Pyrococcus furiosus [Kube 2006, Solanki 2017]

References:
[Dafeldecker 1986] Dafeldecker, W.P.; Vallee, B.L. Organ-specific human alcohol dehydrogenase: isolation and characterization of isozymes from testis (1986), Biochem. Biophys. Res. Commun., 134, 1056-1063.
[Wagner 1983] Wagner, F.W.; Burger, A.R.; Vallee, B.L. Kinetic properties of human liver alcohol dehydrogenase: oxidation of alcohols by class I isoenzymes (1983), Biochemistry, 22, 1857-1863.
[Ditlow 1984] Ditlow, C.C.; Holmquist, B.; Morelock, M.M.; Vallee, B.L. Physical and enzymatic properties of a class II alcohol dehydrogenase isozyme of human liver: pi-ADH (1984), Biochemistry, 23, 6363-6368.
[Wagner 1984] Wagner, F.W.; Pares, X.; Holmquist, B.; Vallee, B.L. Physical and enzymatic properties of a class III isozyme of human liver alcohol dehydrogenase: chi-ADH (1984), Biochemistry, 23, 2193-2199.
[Dahl 1983] Dahl, K.H.; Eklund, H.; McKinley-McKee, J.S. Enantioselective affinity labelling of horse liver alcohol dehydrogenase. Correlation of inactivation kinetics with the three-dimensional structure of the enzyme (1983), Biochem. J., 211, 391-396.
[Adolph 1991] Adolph, H.W.; Maurer, P.; Schneider-Bernloehr, H.; Sartorius, C.; Zeppezauer, M. Substrate specificity and stereoselectivity of horse liver alcohol dehydrogenase. Kinetic evaluation of binding and activation parameters controlling the catalytic cycles of unbranched, acyclic secondary alcohols and ketones as substrates of the native and active-site-specific Co(II)-substituted enzyme (1991), Eur. J. Biochem., 201, 615-625.
[Keung 1988] Keung, W.M. A genuine organ specific alcohol dehydrogenase from hamster testes: isolation, characterization and developmental changes (1988), Biochem. Biophys. Res. Commun., 156, 38-45.
[Julia 1987] Julia, P.; Farres, J.; Pares, X. Characterization of three isoenzymes of rat alcohol dehydrogenase. Tissue distribution and physical and enzymatic properties (1987), Eur. J. Biochem., 162, 179-189.
[Kedishvili 1995] Kedishvili, N.Y.; Bosron, W.F.; Stone, C.L.; Hurley, T.D.; Peggs, C.F.; Thomasson, H.R.; Popov, K.M.; Carr, L.G.; Edenberg, H.J.; Li, T.K. Expression and kinetic characterization of recombinant human stomach alcohol dehydrogenase. Active-site amino acid sequence explains substrate specificity copared with liver isozymes (1995), J. Biol. Chem., 270, 3625-3630.
[Nussrallah 1989] Nussrallah, B.A.; Dam, R.; Wagner, F.W. Characterization of Coturnix quail liver alcohol dehydrogenase enzymes (1989), Biochemistry, 28, 6245-6251.
[Winberg 1986] Winberg, J.O.; Hovik, R.; McKinley-McKee, J.S.; Juan, E.; Gonzalez-Duarte, R. Biochemical properties of alcohol dehydrogenase from Drosophila lebanonensis (1986), Biochem. J., 235, 481-490.
[Hatanaka 1972] Hatanaka, A.; Harada, T. Purification and properties of alcohol dehydrogenase from tea seeds (1972), Agric. Biol. Chem., 36, 2033-2035.
[Pocker 1996] Pocker, Y.; Li, H. Mechanistic enzymology of liver alcohol dehydrogenase. Kinetic and stereochemical characterization of retinal oxidation and reduction (1996), Adv. Exp.Med. Biol., 6, 331-338.
[Keung 1996] Keung, W.M. Isolation and characterization of three alcohol dehydrogenase isozymes from Syrian golden hamster (1996), Alcohol. Clin. Exp. Res., 20, 213-220.
[Yin 1990] Yin, S.J.; Wang, M.F.; Liao, C.S.; Chen, C.M.; Wu, C.W. Identification of a human stomach alcohol dehydrogenase with distinctive kinetic properties (1990), Biochem. Int., 22, 829-835.
[Hensgens 1993] Hensgens, C.M.H.; Vonck, J.; van Beeumen, J.; Bruggen, E.F.J.; Hansen, T.A. Purification and characterization of an oxygen-labile, NAD-dependent alcohol dehydrogenase from Desulfovibrio gigas (1993), J. Bacteriol., 175, 2859-2863.
[Yoon 2002] Yoon, S.Y.; Noh, H.S.; Kim, E.H.; Kong, K.H. The highly stable alcohol dehydrogenase of Thermomicrobium roseum: purification and molecular characterization (2002), Comp. Biochem. Physiol. B, 132, 415-422.
[Martras 2004b] Martras, S.; Alvarez, R.; Martinez, S.E.; Torres, D.; Gallego, O.; Duester, G.; Farres, J.; de Lera, A.R.; Pares, X. The specificity of alcohol dehydrogenase with cis-retinoids. Activity with 11-cis-retinol and localization in retina (2004), Eur. J. Biochem., 271, 1660-1670.
[Kragl 1996] Kragl, U.; Kruse, W.; Hummel, W.; Wandrey, C. Enzyme engineering aspects of biocatalysis: Cofactor regeneration as example (1996), Biotechnol. Bioeng., 52, 309-319.
[Inoue 2005] Inoue, K.; Makino, Y.; Itoh, N. Purification and characterization of a novel alcohol dehydrogenase from Leifsonia sp. strain S749: a promising biocatalyst for an asymmetric hydrogen transfer bioreduction (2005), Appl. Environ. Microbiol., 71, 3633-3641.
[Kazuoka 2007] Kazuoka, T.; Oikawa, T.; Muraoka, I.; Kuroda, S.; Soda, K. A cold-active and thermostable alcohol dehydrogenase of a psychrotorelant from Antarctic seawater, Flavobacterium frigidimaris KUC-1 (2007), Extremophiles, 11, 257-267.
[Koutsompogeras 2006] Koutsompogeras, P.; Kyriacou, A.; Zabetakis, I. Characterizing NAD-dependent alcohol dehydrogenase enzymes of Methylobacterium extorquens and strawberry (Fragaria x ananassa cv. Elsanta) (2006), J. Agric. Food Chem., 54, 235-242.
[Hirano 2005] Hirano, J.; Miyamoto, K.; Ohta, H. Purification and characterization of the alcohol dehydrogenase with a broad substrate specificity originated from 2-phenylethanol-assimilating Brevibacterium sp. KU 1309 (2005), J. Biosci. Bioeng., 100, 318-322.
[Raia 1996] Raia, C.A.; Caruso, C.; Marino, M.; Vespa, N.; Rossi, M. Activation of Sulfolobus solfataricus alcohol dehydrogenase by modification of cysteine residue 38 with iodoacetic acid (1996), Biochemistry, 35, 638-647.
[Giordano 1999] Giordano, A.; Cannio, R.; La Cara, F.; Bartolucci, S.; Rossi, M.; Raia, C.A. Asn249Tyr substitution at the coenzyme binding domain activates Sulfolobus solfataricus alcohol dehydrogenase and increases its thermal stability. (1999), Biochemistry, 38, 3043-3054.
[Tasaki 2006] Tasaki, Y.; Yoshikawa, H.; Tamura, H. Isolation and characterization of an alcohol dehydrogenase gene from the octylphenol polyethoxylate degrader Pseudomonas putida S-5 (2006), Biosci. Biotechnol. Biochem., 70, 1855-1863.
[Raia 2001] Raia, C.A.; Giordano, A.; Rossi, M. Alcohol dehydrogenase from Sulfolobus solfataricus (2001), Methods Enzymol., 331, 176-195.
[Pennacchio 2008] Pennacchio, A.; Pucci, B.; Secundo, F.; La Cara, F.; Rossi, M.; Raia, C.A. Purification and characterization of a novel recombinant highly enantioselective short-chain NAD(H)-dependent alcohol dehydrogenase from Thermus thermophilus (2008), Appl. Environ. Microbiol., 74, 3949-3958.
[Park 2007] Park, Y.C.; San, K.Y.; Bennett, G.N. Characterization of alcohol dehydrogenase 1 and 3 from Neurospora crassa FGSC2489 (2007), Appl. Microbiol. Biotechnol., 76, 349-356.
[Hess 2008] Hess, M.; Antranikian, G. Archaeal alcohol dehydrogenase active at increased temperatures and in the presence of organic solvents (2008), Appl. Microbiol. Biotechnol., 77, 1003-1013.
[Cao 2008] Cao, Y.; Liao, L.; Xu, X.W.; Oren, A.; Wang, C.; Zhu, X.F.; Wu, M. Characterization of alcohol dehydrogenase from the haloalkaliphilic archaeon Natronomonas pharaonis (2008), Extremophiles, 12, 471-476.
[Yamada-Onodera 2007] Yamada-Onodera, K.; Fukui, M.; Tani, Y. Purification and characterization of alcohol dehydrogenase reducing N-benzyl-3-pyrrolidinone from Geotrichum capitatum (2007), J. Biosci. Bioeng., 103, 174-178.
[Kizaki 2008] Kizaki, N.; Yasohara, Y.; Nagashima, N.; Hasegawa, J. Characterization of novel alcohol dehydrogenase of Devosia riboflavina involved in stereoselective reduction of 3-pyrrolidinone derivatives (2008), J. Mol. Catal. B, 51, 73-80.
[Hoellrigl 2008] Hoellrigl, V.; Hollmann, F.; Kleeb, A.C.; Buehler, K.; Schmid, A. TADH, the thermostable alcohol dehydrogenase from Thermus sp. ATN1: a versatile new biocatalyst for organic synthesis (2008), Appl. Microbiol. Biotechnol., 81, 263-273.
[Pal 2009] Pal, S.; Park, D.H.; Plapp, B.V. Activity of yeast alcohol dehydrogenases on benzyl alcohols and benzaldehydes: characterization of ADH1 from Saccharomyces carlsbergensis and transition state analysis (2009), Chem. Biol. Interact., 178, 16-23.
[Pennacchio 2009] Pennacchio, A.; Esposito, L.; Zagari, A.; Rossi, M.; Raia, C.A. Role of Tryptophan 95 in substrate specificity and structural stability of Sulfolobus solfataricus alcohol dehydrogenase (2009), Extremophiles, 13, 751-761.
[Jeon 2008] Jeon, Y.J.; Fong, J.C.; Riyanti, E.I.; Neilan, B.A.; Rogers, P.L.; Svenson, C.J. Heterologous expression of the alcohol dehydrogenase (adhI) gene from Geobacillus thermoglucosidasius strain M10EXG (2008), J. Biotechnol., 135, 127-133.
[Marino-Marmolejo 2009] Marino-Marmolejo, E.N.; De Leon-Rodriguez, A.; de la Rosa, A.P.; Santos, L. Heterologous expression and characterization of an alcohol dehydrogenase from the archeon Thermoplasma acidophilum (2009), Mol. Biotechnol., 42, 61-67.
[Kollock 2008] Kollock, R.; Frank, H.; Seidel, A.; Meinl, W.; Glatt, H. Oxidation of alcohols and reduction of aldehydes derived from methyl- and dimethylpyrenes by cDNA-expressed human alcohol dehydrogenases (2008), Toxicology, 245, 65-75.
[Yanai 2009] Yanai, H.; Doi, K.; Ohshima, T. Sulfolobus tokodaii ST0053 produces a novel thermostable, NAD-dependent medium-chain alcohol dehydrogenase (2009), Appl. Environ. Microbiol., 75, 1758-1763.
[Pennacchio 2013a] Pennacchio, A.; Sannino, V.; Sorrentino, G.; Rossi, M.; Raia, C.A.; Esposito, L. Biochemical and structural characterization of recombinant short-chain NAD(H)-dependent dehydrogenase/reductase from Sulfolobus acidocaldarius highly enantioselective on diaryl diketone benzil (2013), Appl. Microbiol. Biotechnol., 97, 3949-3964.
[Pennacchio 2010a] Pennacchio, A.; Giordano, A.; Pucci, B.; Rossi, M.; Raia, C.A. Biochemical characterization of a recombinant short-chain NAD(H)-dependent dehydrogenase/reductase from Sulfolobus acidocaldarius (2010), Extremophiles, 14, 193-204.
[Suwannarangsee 2012] Suwannarangsee, S.; Kim, S.; Kim, O.C.; Oh, D.B.; Seo, J.W.; Kim, C.H.; Rhee, S.K.; Kang, H.A.; Chulalaksananukul, W.; Kwon, O. Characterization of alcohol dehydrogenase 3 of the thermotolerant methylotrophic yeast Hansenula polymorpha (2012), Appl. Microbiol. Biotechnol., 96, 697-709.
[Elleuche 2013] Elleuche, S.; Fodor, K.; Klippel, B.; von der Heyde, A.; Wilmanns, M.; Antranikian, G. Structural and biochemical characterisation of a NAD+-dependent alcohol dehydrogenase from Oenococcus oeni as a new model molecule for industrial biotechnology applications (2013), Appl. Microbiol. Biotechnol., 97, 8963-8975.
[Kawano 2011] Kawano, S.; Yano, M.; Hasegawa, J.; Yasohara, Y. Purification and characterization of an NADH-dependent alcohol dehydrogenase from Candida maris for the synthesis of optically active 1-(pyridyl)ethanol derivatives (2011), Biosci. Biotechnol. Biochem., 75, 1055-1060.
[Kube 2006] Kube, J.; Brokamp, C.; Machielsen, R.; van der Oost, J.; Maerkl, H. Influence of temperature on the production of an archaeal thermoactive alcohol dehydrogenase from Pyrococcus furiosus with recombinant Escherichia coli (2006), Extremophiles, 10, 221-227.
[Timpson 2012] Timpson, L.M.; Liliensiek, A.K.; Alsafadi, D.; Cassidy, J.; Sharkeym M.A.; Liddell, S.; Allers, T.; Paradisi, F. A comparison of two novel alcohol dehydrogenase enzymes (ADH1 and ADH2) from the extreme halophile Haloferax volcanii (2012), Appl. Microbiol. Biotechnol., 97, 195-203.
[Hirakawa 2004] Hirakawa, H.; Kamiya, N.; Kawarabayashi, Y.; Nagamune, T. Properties of an alcohol dehydrogenase from the hyperthermophilic archaeon Aeropyrum pernix K1 (2004), J. Biosci. Bioeng., 97, 202-206.
[Wu 2013] Wu, X.; Zhang, C.; Orita, I.; Imanaka, T.; Fukui, T.; Xing, X.H. Thermostable alcohol dehydrogenase from Thermococcus kodakarensis KOD1 for enantioselective bioconversion of aromatic secondary alcohols (2013), Appl. Environ. Microbiol., 79, 2209-2217.
[Kirmair 2015] Kirmair, L.; Seiler, D.L.; Skerra, A. Stability engineering of the Geobacillus stearothermophilus alcohol dehydrogenase and application for the synthesis of a polyamide 12 precursor (2015), Appl. Microbiol. Biotechnol., 99, 10501-10513.
[Takeda 2014] Takeda, M.; Anamizu, S.; Motomatsu, S.; Chen, X.; Thapa Chhetri, R. Identification and characterization of a mycobacterial NAD+-dependent alcohol dehydrogenase with superior reduction of diacetyl to (S)-acetoin (2014), Biosci. Biotechnol. Biochem., 78, 1879-1886.
[Borzecka 2013] Borzecka, W.; Lavandera, I.; Gotor, V. Synthesis of enantiopure fluorohydrins using alcohol dehydrogenases at high substrate concentrations (2013), J. Org. Chem., 78, 7312-7317.
[Ashraf 2017a] Ashraf, R.; Rashid, N.; Kanai, T.; Imanaka, T.; Akhtar, M. Pcal_1311, an alcohol dehydrogenase homologue from Pyrobaculum calidifontis, displays NADH-dependent high aldehyde reductase activity (2017), Extremophiles, 21, 1101-1110.
[Solanki 2017] Solanki, K.; Abdallah, W.; Banta, S. Engineering the cofactor specificity of an alcohol dehydrogenase via single mutations or insertions distal to the 2'-phosphate group of NADP(H) (2017), Protein Eng. Des. Sel., 30, 373-380 .
[Enugala 2020] Enugala, T.; Morato, M.; Kamerlin, S.; Widersten, M. The role of substrate-coenzyme crosstalk in determining turnover rates in Rhodococcus ruber alcohol dehydrogenase (2020), ACS Catal., 10, 9115-9128 .
[Plapp 2021] Plapp, B.; Subramanian, R. Alternative binding modes in abortive NADH-alcohol complexes of horse liver alcohol dehydrogenase (2021), Arch. Biochem. Biophys., 701, 108825 .
[Ashraf 2017b] Ashraf, R.; Rashid, N.; Basheer, S.; Aziz, I.; Akhtar, M. Glutathione-dependent formaldehyde dehydrogenase homolog from Bacillus subtilis strain R5 is a propanol-preferring alcohol dehydrogenase (2017), Biochemistry, 82, 13-23 .
[Guo 2019] Guo, X.; Feng, Y.; Wang, X.; Liu, Y.; Liu, W.; Li, Q.; Wang, J.; Xue, S.; Zhao, Z.K. Characterization of the substrate scope of an alcohol dehydrogenase commonly used as methanol dehydrogenase (2019), Bioorg. Med. Chem. Lett., 29, 1446-1449 .
[Liu 2009] Liu, X.; Dong, Y.; Zhang, J.; Zhang, A.; Wang, L.; Feng, L. Two novel metal-independent long-chain alkyl alcohol dehydrogenases from Geobacillus thermodenitrificans NG80-2 (2009), Microbiology, 155, 2078-2085 .